Amino acid metabolism regulates PDAC progression
Reprogramming of Amino Acid Metabolism in Pancreatic Cancer: Recent Advances and Therapeutic Strategies. Ruiyuan Xu, et al. Front Oncol. 2020;10:572722. PMC7550743, F3

Amino acid metabolism regulates PDAC progression. In the development of PDAC, amino acid metabolism plays important roles in promoting invasion and metastasis, stimulating angiogenesis and regulating redox balance. Arginine metabolism contributes to invasion and migration of pancreatic cancer cells through modulating EMT-inducing transcription factors (EMT-TFs) expression and nitric oxide (NO)-mediated signaling pathways. In addition, glutamate and GABA related specific receptors can also regulate PDAC invasive properties through activating downstream effectors. In endothelial cells (ECs), glutamine metabolism is essential to support cell proliferation and sprouting by interlinking with asparagine metabolism. The cooperative interplay between NO and VEGF also contributes to angiogenesis. In PDAC, glutamine plays critical roles in regulating cellular redox balance by generating glutathione and NADPH. Distinct signaling factors can have impacts on pancreatic cancer cell redox balance by regulating the glutamine metabolic pathway.

Text mining of the figure suggests these Homo sapiens genes: CDH1, SLC7A11, GSK3B, FOXO3, RHOA, MMP1, KRAS, ME1, HSF1, GOT2, GABRP, CXCL5, KCNN4, ASNS, MTOR
